MNXR200670: protein acetyllysine N-acetyltransferase

Reaction: an [alpha-tubuline]-L-lysine (MNXM1562694) + nicotinamide (MNXM216) + 2''-O-acetyl-ADP-D-ribose (MNXM732228) = an [alpha-tubulin]-N6-acetyl-L-lysine (MNXM1562695) + NAD(+) (MNXM8) + H2O (WATER)
Mass and charge balanced.
Compounds:
- an [alpha-tubuline]-L-lysine (MNXM1562694; metacycM:Alpha-Tubulin-L-Lysine), C6H13N2O*2, charge 1, SMILES [*]N[C@@H](CCCC[NH3+])C([*])=O
- nicotinamide (MNXM216; chebi:17154), C6H6N2O, charge 0, SMILES NC(=O)C1=CC=CN=C1
- 2''-O-acetyl-ADP-D-ribose (MNXM732228; chebi:83767), C17H23N5O15P2, charge -2, SMILES CC(=O)O[C@H]1C(O)O[C@H](COP(=O)([O-])OP(=O)([O-])OC[C@H]2O[C@@H](N3C=NC4=C(N)N=CN=C43)[C@H](O)[C@@H]2O)[C@H]1O
- an [alpha-tubulin]-N6-acetyl-L-lysine (MNXM1562695; metacycM:Alpha-Tubulin-acetyl-L-lysine), C8H14N2O2*2, charge 0, SMILES [*]N[C@@H](CCCCNC(C)=O)C([*])=O
- NAD(+) (MNXM8; chebi:57540), C21H26N7O14P2, charge -1, SMILES NC(=O)C1=CC=C[N+]([C@@H]2O[C@H](COP(=O)([O-])OP(=O)([O-])OC[C@H]3O[C@@H](N4C=NC5=C4N=CN=C5N)[C@H](O)[C@@H]3O)[C@@H](O)[C@H]2O)=C1
- H2O (WATER; mnx:WATER), H2O, charge 0, SMILES [H]O[H]
EC numbers: 2.3.1.286 (protein acetyllysine N-acetyltransferase)

The same reaction in each source database:
- MetaCyc RXN66-675: an [alpha-tubulin]-N6-acetyl-L-lysine + NAD+ + H2O => an [alpha-tubuline]-L-lysine + 2''-O-acetyl-ADP-ribose + nicotinamide
